RNF40 (ring finger protein 40)
Signalling relations curated in SPIKE. Organism: Homo sapiens.

Member of: RNF20-RNF40 (complex)
Upstream: PAF activates (+) the regulation of H2B by RNF20-RNF40 by mrna stability, acting on RNF40 [Chowdhury 2005, PMID 16310392]
Upstream: ATR regulates (effect not stated) RNF40 by phosphorylation. Stokes et al (Comb Lab) [Stokes 2007, PMID 18077418]
Upstream: RNF20 activates (+) RNF40 by physical interaction [Moyal 2011, PMID 21362549]
Downstream: RNF40 activates (+) RNF20 by physical interaction [Moyal 2011, PMID 21362549]
Interacts with: EXOC5 (IP) [PMID 16713569]; ZHX1 (Y2H); NCBP1 (IP) [PMID 16189514]; UBE2L6 (IP) [PMID 16189514]; RNF20 (IP) [PMID 19410543]; TRIM51 (IP) [PMID 16189514]; ZNF451 (IP) [PMID 16189514]